Drug: Potassium bicarbonate (USP)
KEGG drug D02077
Also called: Potassium hydrogencarbonate; Potassium hydrogen carbonate; K-vescent (TN)

Properties:
  Formula: HCO3. K
  Exact mass: 99.9563
  Mol weight: 100.12

Efficacy:
  Antihypokalemia, Supplement (potassimu)

Class:
  Gastrointestinal agent
  DG02017  Potassium

Classification:
  Anatomical Therapeutic Chemical (ATC) classification > A ALIMENTARY TRACT AND METABOLISM > A12 MINERAL SUPPLEMENTS > A12B POTASSIUM > A12BA Potassium > A12BA04 Potassium hydrogencarbonate
  USP drug classification > Electrolytes/Minerals/Metals/Vitamins > Electrolyte/ Mineral Replacement > Potassium
  Drug groups > Gastrointestinal agent > DG02017  Potassium

Comment:
  Same as: C18606
  ATC code: A12BA04

Cross-references:
  CAS: 298-14-6
  PubChem: 7849139
  LigandBox: D02077
  NIKKAJI: J8.578B
